Organism: Homo sapiens

Steps in order:

1. PLCG1 binds to p-ERBB2:p-EGFR
PLCG1 [cytosol] + Phosphorylated ERBB2:EGFR heterodimers [plasma membrane] => EGF:p-EGFR:p-ERBB2:PLCG1 [plasma membrane]
Phospholipase C gamma 1 (PLCG1) binds to phosphorylated tyrosine Y1023 of ERBB2 or phosphorylated tyrosines Y992 and Y1173 of EGFR (Fazioli et al. 1991, Cohen et al. 1996, Chattopadhyay et al. 1999).
Where:
  Phosphorylated ERBB2:EGFR heterodimers = any of EGF:p-6Y-EGFR:p-6Y,Y1112-ERBB2, EGF:p-6Y-EGFR:p-7Y,Y1112-ERBB2
  EGF:p-6Y-EGFR:p-6Y,Y1112-ERBB2 = complex of EGF:p-6Y-EGFR, p-6Y,Y1112-ERBB2
  EGF:p-6Y-EGFR = complex of p-6Y-EGFR, EGF
  p-6Y-EGFR: with O4'-phospho-L-tyrosine at 1016, O4'-phospho-L-tyrosine at 1069, O4'-phospho-L-tyrosine at 1092, O4'-phospho-L-tyrosine at 1110, O4'-phospho-L-tyrosine at 1172, O4'-phospho-L-tyrosine at 1197
  p-6Y,Y1112-ERBB2: with O4'-phospho-L-tyrosine at 1023, O4'-phospho-L-tyrosine at 1112, O4'-phospho-L-tyrosine at 1139, O4'-phospho-L-tyrosine at 1196, O4'-phospho-L-tyrosine at 1221, O4'-phospho-L-tyrosine at 1222, O4'-phospho-L-tyrosine at 1248
  EGF:p-6Y-EGFR:p-7Y,Y1112-ERBB2 = complex of EGF:p-6Y-EGFR, p-7Y,Y1112-ERBB2
  p-7Y,Y1112-ERBB2: with O4'-phospho-L-tyrosine at 1023, O4'-phospho-L-tyrosine at 1112, O4'-phospho-L-tyrosine at 1139, O4'-phospho-L-tyrosine at 1196, O4'-phospho-L-tyrosine at 1221, O4'-phospho-L-tyrosine at 1222, O4'-phospho-L-tyrosine at 1248, O4'-phospho-L-tyrosine at 877
  EGF:p-EGFR:p-ERBB2:PLCG1 = complex of PLCG1, Phosphorylated ERBB2:EGFR heterodimers
Evidence (PubMed): 8940074, 10473558, 1672440
Follows, from another pathway: Trans-autophosphorylation of p-Y877-ERBB2 heterodimers; Trans-autophosphorylation of ERBB2 heterodimers
Followed by: step 2

2. PLCG1 phosphorylation by p-EGFR:p-ERBB2
EGF:p-EGFR:p-ERBB2:PLCG1 [plasma membrane] + 4 ATP [cytosol] => 4 ADP [cytosol] + Phosphorylated ERBB2:EGFR heterodimers [plasma membrane] + p-PLCG1 [plasma membrane]
Enzyme or catalyst: EGF:p-EGFR:p-ERBB2:PLCG1 [plasma membrane], protein tyrosine kinase activity (EC 2.7.10.2)
Phospholipase C gamma 1 (PLCG1) is phosphorylated by phosphorylated EGFR:ERBB2 heterodimer (Fazioli et al. 1991, Cohen et al. 1996).
Where:
  p-PLCG1: with O4'-phospho-L-tyrosine at 472, O4'-phospho-L-tyrosine at 771, O4'-phospho-L-tyrosine at 783, O4'-phospho-L-tyrosine at 1253
Evidence (PubMed): 8940074, 1672440

Genes (4): EGF, EGFR, ERBB2, PLCG1

Pathway: PLCG1 events in ERBB2 signaling
Reactome R-HSA-1251932

Part of: Signaling by ERBB2

Activation of PLCG1 signaling is observed only in the presence of ERBB2:EGFR heterodimers, with PLCG1 binding to phosphorylated tyrosine Y992 and Y1173 in the C-tail of EGFR (Chattopadhyay et al. 1999), and potentially Y1023 in the C-tail of ERBB2 (Fazioli et al. 1991, Cohen et al. 1996).